Phosphopantetheine (cpd00834) in ModelSEED biochemistry

formula C11H21N2O7PS, charge -2, mass 357.0; SMILES CC(C)(COP(=O)([O-])[O-])[C@@H](O)C(=O)NCCC(=O)NCCS; InChIKey JDMUPRLRUUMCTL-VIFPVBQESA-L

Synonyms: (R)-4'-phosphopantetheine; 4'-Phosphopantetheine; 4'-phosphopantetheine; D-Pantetheine 4'-phosphate; N(3)-[(2R)-2-hydroxy-3,3-dimethyl-4-(phosphonatooxy)butanoyl]-N-(2-sulfanylethyl)-beta-alaninamide; Pantetheine 4'-phosphate; Pantetheine4-phosphate; pantetheine 4'-phosphate

KEGG C01134; MetaCyc PANTETHEINE-P; ChEBI 61723; BiGG pan4p

Formed in:
- ATP + Pantetheine <=> ADP + H+ + Phosphopantetheine (rxn02128, EC 2.7.1.33, 2.7.1.34)
- H2O + Dephospho-CoA => AMP + 2 H+ + Phosphopantetheine (rxn02176, EC 3.6.1.9)
- H+ + (R)-4'-Phosphopantothenoyl-L-cysteine => CO2 + Phosphopantetheine (rxn02341, EC 4.1.1.36)
- H2O + ACP <=> 2 H+ + Phosphopantetheine + apo-ACP (rxn06022, EC 3.1.4.14)
- S-Acetylphosphopantetheine + Deacetyl-[citrate-oxaloacetate-lyase((pro-3S)-CH2COO-->acetate)] <=> Phosphopantetheine + [Citrate-oxaloacetate-lyase((pro-3S)-CH2COO-->acetate)] (rxn06738, EC 2.3.1.49)
- H2O + CoA => Adenosine 3-5-bisphosphate + 2 H+ + Phosphopantetheine (rxn09532)
- Phosphopantetheine [inside] <=> Phosphopantetheine [outside] (rxn09729)
- H2O + ACP <=> Phosphopantetheine (rxn11197)
- S-Acetylphosphopantetheine + DEACETYL-CITRATE-LYASE <=> Phosphopantetheine + CITRATE-LYASE (rxn17476, EC 2.3.1.49)
- H2O + ACP <=> 2 H+ + Phosphopantetheine + apoprotein [acyl carrier protein] (rxn30542)
- H2O + ACP <=> H+ + Phosphopantetheine + Myosin light chain (rxn42581, EC 3.1.4.14)
- S-Acetylphosphopantetheine + HOLO-CITRATE-LYASE <=> Phosphopantetheine + CITRATE-LYASE (rxn43548, EC 2.3.1.49)
- S-acetylphosphopantotheine + holo-[citrate lyase ACP] <=> Phosphopantetheine + acetyl-[citrate lyase ACP] (rxn49346)
- H2O + a 5'-end CoA-ribonucleoside in mRNA <=> 2 H+ + Phosphopantetheine + a 5'-end phospho-adenosine-phospho-ribonucleoside in mRNA (rxn56353)
Consumed in:
- ADP + Phosphopantetheine => ATP + PAN (rxn02162, EC 2.7.1.33)
- ATP + H+ + Phosphopantetheine <=> PPi + Dephospho-CoA (rxn02175, EC 2.7.7.3)
- ATP + L-Cysteine + Phosphopantetheine => ADP + Phosphate + H+ + (R)-4'-Phosphopantothenoyl-L-cysteine (rxn02953, EC 6.3.2.5)
- CTP + L-Cysteine + Phosphopantetheine => PPi + CMP + (R)-4'-Phosphopantothenoyl-L-cysteine (rxn02954, EC 6.3.2.5)
- CTP + L-Cysteine + Phosphopantetheine => Phosphate + H+ + CDP + (R)-4'-Phosphopantothenoyl-L-cysteine (rxn02955, EC 6.3.2.5)
- ATP + L-Cysteine + Phosphopantetheine => PPi + AMP + (R)-4'-Phosphopantothenoyl-L-cysteine (rxn10624)
- H2O + Phosphopantetheine => Phosphate + Pantetheine (rxn40478)